Mmd, monocyte to macrophage differentiation-associated (Mus musculus)

Lipid-related gene in the LIPID MAPS Proteome Database (LMP003296). Gene ID 67468. UniProt Q9CQY7.

Synonyms: 1200017E07Rik; 1810073C06Rik; AA690185
Alternate names: monocyte to macrophage differentiation factor; monocyte to macrophage differentiation protein; progestin and adipoQ receptor family member XI
Map Location: 11 C 11
Function: Involved in the dynamics of lysosomal membranes associated with microglial activation following brain lesion. {ECO:0000250}.
Similarity: Belongs to the ADIPOR family. {ECO:0000305}.
Subcellular Location: Late endosome membrane {ECO:0000250}; Multi- pass membrane protein {ECO:0000250}. Lysosome membrane {ECO:0000250}; Multi-pass membrane protein {ECO:0000250}.
GO process: cytolysis (IEA)
GO component: endosome (IEA); integral component of membrane (IEA); lysosome (IEA)
Domains: AdipoR/Haemolysin-III-related; Hly-III